Transport systems of one family in the Transporter Classification Database (Holins).

Putative holin of prophage Hp1 of 69 aas and 1 or 2 TMSs.
  Example: Putative holin of Clostridium hathewayi [Firmicutes]
  Protein: D3AC53 - Prophage Hp1 family Holin - Clostridium hathewayi DSM 13479 - 1 TMS

Name of this entry: The Prophage Hp1 Holin (Hp1Hol) Family (TC 1.E.46).